Multidrug resistance protein mdtC (mdtC, Z3245, UniProt Q7ACM1); also called Multidrug transporter mdtC

Organism: Escherichia coli K-12 MG1655
Location: Cell inner membrane; Multi-pass membrane protein
General function: Involved in transporter activity
Specific function: The mdtABC tripartite complex confers resistance against novobiocin and deoxycholate

Gene Ontology:
Component: cell part; membrane
Function: transporter activity
Process: establishment of localization; transport

References:
PMID 11258796, PMID 11206551